Organism: Homo sapiens
Source: CORUM
Purification: affinity chromatography technology; cosedimentation through density gradient
Reference: PMID 14729568

Subunits (10):
- ACTB (actin beta): Actin, cytoplasmic 1
- ARID1A (AT-rich interaction domain 1A): AT-rich interactive domain-containing protein 1A
- CARM1 (coactivator associated arginine methyltransferase 1): Histone-arginine methyltransferase CARM1
- SCYL1 (SCY1 like pseudokinase 1): N-terminal kinase-like protein
- SMARCA4 (SWI/SNF related BAF chromatin remodeling complex subunit ATPase 4): Transcription activator BRG1
- SMARCB1 (SWI/SNF related BAF chromatin remodeling complex subunit B1): SWI/SNF-related matrix-associated actin-dependent regulator of chromatin subfamily B member 1
- SMARCC1 (SWI/SNF related BAF chromatin remodeling complex subunit C1): SWI/SNF complex subunit SMARCC1
- SMARCC2 (SWI/SNF related BAF chromatin remodeling complex subunit C2): SWI/SNF complex subunit SMARCC2
- SMARCD1 (SWI/SNF related BAF chromatin remodeling complex subunit D1): SWI/SNF-related matrix-associated actin-dependent regulator of chromatin subfamily D member 1
- SMARCE1 (SWI/SNF related BAF chromatin remodeling complex subunit E1): SWI/SNF-related matrix-associated actin-dependent regulator of chromatin subfamily E member 1

Complex: NUMAC complex (nucleosomal methylation activator complex)
In the NUMAC complex, the methylase, CARM1, acquires the ability to covalently modify nucleosomal histones.
Synonyms: CARM1-associated complex
Functions: DNA binding; nucleus; DNA topological change; protein methylation; hormone-mediated signaling pathway; protein hydroxylation; signaling; positive regulation of DNA-templated transcription; chromosome organization
